Pathway: LPS lipid A biosynthesis
Organism: Thermus thermophilus (strain ATCC 27634 / DSM 579 / HB8)

Class: Bacterial outer membrane biogenesis

Member: Bifunctional protein GlmU, gene glmU (TTHA0385), UniProt Q5SLA8, EC 2.7.7.23, 2.3.1.157
  alpha-D-glucosamine 1-phosphate + acetyl-CoA = N-acetyl-alpha-D-glucosamine 1-phosphate + CoA + H(+) [RHEA:13725]
  N-acetyl-alpha-D-glucosamine 1-phosphate + UTP + H(+) = UDP-N-acetyl-alpha-D-glucosamine + diphosphate [RHEA:13509]
  Cofactors: Mg(2+)
  Location: Cytoplasm
  Evidence for the pathway: by sequence model
